MLX (MAX dimerization protein MLX)
Homo sapiens, OmniPath curated transcription factor targets

Targets, with the resources that list them (1):
- ODC1 (ornithine decarboxylase 1): CollecTRI, DoRothEA, TRRUST; PMID 19960435
